Regulon: NorR regulon
Species: Vibrio cholerae O1 biovar eltor str. N16961
Database: RegPrecise 3
Biological process: Nitrosative stress response
Effector: Nitric oxide
Regulator family: Fis
Regulator locus tag: VCA0182
Regulog: NorR - Vibrionales
Regulator type: Transcription factor
Regulation mode: activator (repressor)
Size: 3 genes in 3 operons
Method: comparative genomics reconstruction; positions are relative to the first gene's start codon

Regulated operons:
Operon nnrS
  Sites: AAAAGTCATAATGACTCGA at -80 (score 4.3); TGGTGTCATTATGACTTTT at -56 (score 4.9)
  nnrS (VC2330): heme and Cu protein, response to NO
Operon hmp
  Site: TAGTGTCAAATCGACACGA at -157 (score 5.1)
  hmp (VCA0183): Flavohemoprotein (Hemoglobin-like protein) (Flavohemoglobin) (Nitric oxide dioxygenase) (EC 1.14.12.17)
Operon norR2
  Site: TCGTGTCGATTTGACACTA at -52 (score 5.1)
  norR2 (VCA0182): anaerobic nitric oxide reductase transcription regulator, Fis family
